L-isoleucine biosynthesis I (from threonine)

Organism: Saccharomyces cerevisiae S288C
Source: YeastPathways SGD 22.5

Reaction steps:
1. L-threonine => 2-oxobutanoate + ammonium (EC 4.3.1.19; THREDEHYD-RXN)
   enzyme: threonine ammonia-lyase, encoded by ILV1 (YER086W)
   enzyme: L-threonine deaminase, encoded by CHA1 (YCL064C)
2. H+ + pyruvate + 2-oxobutanoate => (S)-2-aceto-2-hydroxybutanoate + CO2 (EC 2.2.1.6; ACETOOHBUTSYN-RXN)
   enzyme: acetolactate synthase, encoded by ILV2 (YMR108W) + ILV6 (YCL009C)
3. H+ + (S)-2-aceto-2-hydroxybutanoate + NADPH => (R)-2,3-dihydroxy-3-methylpentanoate + NADP+ (EC 1.1.1.86; ACETOOHBUTREDUCTOISOM-RXN)
   enzyme: acetohydroxyacid reductoisomerase, encoded by ILV5 (YLR355C)
4. (R)-2,3-dihydroxy-3-methylpentanoate => (S)-3-methyl-2-oxopentanoate + H2O (EC 4.2.1.9; DIHYDROXYMETVALDEHYDRAT-RXN)
   enzyme: dihydroxy-acid dehydratase, encoded by ILV3 (YJR016C)
5. L-glutamate + (S)-3-methyl-2-oxopentanoate <=> L-isoleucine + 2-oxoglutarate (EC 2.6.1.42; BRANCHED-CHAINAMINOTRANSFERILEU-RXN)
   enzyme: branched-chain amino acid transaminase, encoded by BAT2 (YJR148W); evidence: PMID 8798704, 10989445, 8702755
   enzyme: L-isoleucine:2-oxoglutarate aminotransferase, encoded by BAT1 (YHR208W); evidence: experimental, PMID 8798704, 8702755

Genes (8): ILV1, CHA1, ILV2, ILV6, ILV5, ILV3, BAT2, BAT1

Identifier: ILEUSYN-PWY-1
Pathway class: L-isoleucine Biosynthesis
Part of: superpathway of branched chain amino acid biosynthesis
Linked pathways: L-threonine -> superpathway of L-threonine biosynthesis
Evidence: experimental
References: PMID 3289762
